A KEGG ortholog group

Reactions catalysed
- 5-Dehydro-6-demethoxyfumagillol + 2-Oxoglutarate + Oxygen <=> 5-Dehydro-6-demethoxy-6-hydroxyfumagillol + Succinate + CO2 (R13122)

Pathways
- Biosynthesis of various antibiotics (map00998)
- Metabolic pathways (map01100)
- Biosynthesis of secondary metabolites (map01110)

Modules
- Fumagillin biosynthesis, farnesyl-PP => fumagillin (M00969)

Functional classification
- Enzymes > 1. Oxidoreductases > 1.14  Acting on paired donors, with incorporation or reduction of molecular oxygen > 1.14.11  With 2-oxoglutarate as one donor, and incorporation of one atom of oxygen into each donor > 1.14.11.82  this ortholog

Name of this ortholog: 5-dehydro-6-demethoxyfumagillol dioxygenase
KEGG ortholog K22570
Symbol: AF480
EC: 1.14.11.82

References
- Lin HC et al. Generation of complexity in fungal terpene biosynthesis: discovery of a multifunctional cytochrome P450 in the fumagillin pathway. J Am Chem Soc 136:4426-36 (2014) doi:10.1021/ja500881e
